MNXR194052: reaction in the MetaNetX namespace

Reaction: holo-[(phenol)carboxyphthiodiolenone synthase] (MNXM1090853) + icosanoyl-AMP (MNXM164565) = icosanoyl-[(phenol)carboxyphthiodiolenone synthase] (MNXM1091013) + AMP (MNXM728294)
Not balanced or not checked.
Compounds:
- holo-[(phenol)carboxyphthiodiolenone synthase] (MNXM1090853; rheaG:14271)
- icosanoyl-AMP (MNXM164565; chebi:142979), C30H51N5O8P, charge -1, SMILES CCCCCCCCCCCCCCCCCCCC(=O)OP(=O)([O-])OC[C@H]1O[C@@H](N2C=NC3=C2N=CN=C3N)[C@H](O)[C@@H]1O
- icosanoyl-[(phenol)carboxyphthiodiolenone synthase] (MNXM1091013; rheaG:14985)
- AMP (MNXM728294; chebi:456215), C10H12N5O7P, charge -2, SMILES NC1=NC=NC2=C1N=CN2[C@@H]1O[C@H](COP(=O)([O-])[O-])[C@@H](O)[C@H]1O

The same reaction in each source database:
- Rhea 59196: icosanoyl-AMP + holo-[(phenol)carboxyphthiodiolenone synthase] = icosanoyl-[(phenol)carboxyphthiodiolenone synthase] + AMP + H(+)
